Kinetic measurements of one enzymatic reaction
Homo sapiens: enzyme, SLC22A1 (O15245). Source: Amino acids in transmembrane helix 1 confer major functional differences between human and mouse orthologs of the polyspecific membrane transporter OCT1 (PMID 35469921).
  - forward direction
Mus musculus: enzyme, Slc22a1 (O08966). Source: Amino acids in transmembrane helix 1 confer major functional differences between human and mouse orthologs of the polyspecific membrane transporter OCT1 (PMID 35469921).
  - forward direction

Reaction: Formoterol <-> Formoterol (SABIO-RK)